Organism: Mus musculus

Ligands in cell-cell communication lists:
Slit2 (Slit homolog 2 protein): listed by Baccin 2020, Cain 2020, CellTalkDB, ConnectomeDB2025, LIANA mouse consensus, NicheNet v1, Skelly 2018; inferred from the human pair; secreted ligand; curators' verdict: correct; PMID 12941633, 19855388, 15894287
Fn1 (Fibronectin): listed by Cain 2020, LIANA mouse consensus, Skelly 2018
Anxa2 (Annexin A2): listed by ConnectomeDB2025, LIANA mouse consensus; PMID 29786451
Slit3 (Slit homolog 3 protein): listed by ConnectomeDB2025, LIANA mouse consensus; PMID 19741192
Robo1 (Roundabout homolog 1): listed by NicheNet v1; predicted
Unc5b (Netrin receptor UNC5B): listed by ConnectomeDB2025; inferred from the human pair; PMID 21238923

Receptor: Robo4
Protein name: Roundabout homolog 4